Type: protein
Organism: Homo sapiens

Curated causal relations that act on it:
1. YY1 (Transcriptional repressor protein YY1) represses the expression of [this protein] by transcriptional regulation (indirect).
  Evidence (PMID 21839814; Homo sapiens): In this study we demonstrate that the ability of the human [this protein] promoter to drive transcription mostly depends on the activity of YingYang-1 (YY1) zinc finger transcription factor. YY1, whose regulatory role in biology includes, besides transcriptional control, also chromatin remodeling, DNA damage repair and tumorigenesis, acts as a strong negative modulator of the [this protein] expression.

Regulated entity: POSTN
Identifier: Q15063
Protein name: Periostin